MNXR152860: [acyl-carrier-protein] phosphodiesterase

Reaction: Apoprotein [acyl carrier protein] + (R)-4'-phosphopantetheine = acyl carrier protein + H2O
Not balanced or not checked.
Compounds:
- Apoprotein [acyl carrier protein] (MNXM2214; biggM:apoACP)
- (R)-4'-phosphopantetheine (MNXM373; chebi:61723), C11H21N2O7PS, charge -2, SMILES CC(C)(COP(=O)([O-])[O-])[C@@H](O)C(=O)NCCC(=O)NCCS
- acyl carrier protein (named as in the source reaction)
- H2O (WATER; mnx:WATER), H2O, charge 0, SMILES [H]O[H]
EC numbers: 3.1.4.14 ([acyl-carrier-protein] phosphodiesterase)

The same reaction in each source database:
- BiGG ACPpds ([acyl-carrier-protein] phosphodiesterase): Apoprotein [acyl carrier protein] + H+ + Pantetheine 4'-phosphate = Acyl carrier protein + H2O H2O
- BiGG r0366 ([Acyl-carrier-protein] 4-pantetheine-phosphohydrolase Pantothenate and CoA biosynthesis): Pantetheine 4'-phosphate + Apo-ACP = Acyl carrier protein + H2O H2O
